TNS4 (Homo sapiens): relations recorded in Comparative Toxicogenomics Database
Gene-to-gene relations here were derived automatically, often by joining two papers through a shared chemical. They need not mean that one gene acts on the other.

TNS4 has its expression controlled by NAT10 [PMID 35877022]; TGFB1 [PMID 30165855].
TNS4 has its state changed by AQP7 [PMID 11972053, 32406909]; AQP9 [PMID 11972053, 19341753, 32406909]; AS3MT [PMID 28537708, 32406909]; CTSL [PMID 23968587, 32406909]; GSTO1 [PMID 16930657, 32406909]; PNP [PMID 12928150, 19248796, 32406909]; SLCO1B1 [PMID 16479312, 32406909].
TNS4 is affected by 17beta-estradiol [PMID 25321415, 30165855, 31614463]; 2,2',4,4',5,5'-hexachlorobiphenyl [PMID 20638727]; Arsenic Trioxide [PMID 22521957]; CGP 52608 [PMID 28238834]; Lactic Acid [PMID 30851411]; N(alpha)-methyl-L-tryptophan [PMID 31054353]; S-(1,2-dichlorovinyl)-L-cysteine [PMID 35811015]; aflatoxin B1 [PMID 21641981]; aldehyde [PMID 25014914]; all-trans-retinoic acid [PMID 23830798]; arsenite(3-) [PMID 32406909]; atrazine [PMID 22378314]; azaspiracid [PMID 21853993]; benzo[a]pyrene [PMID 21871943, 27901495]; benzo[a]pyrene diol epoxide I [PMID 26238291]; butanal [PMID 26079696]; cadmium dichloride [PMID 21457566]; calcitriol [PMID 26485663]; cisplatin [PMID 27392435]; copper(II) sulfate [PMID 19549813]; cyclosporin A [PMID 25562108]; cylindrospermopsin [PMID 24921660]; hydrogen peroxide [PMID 20044591]; lipopolysaccharide [PMID 35811015]; paracetamol [PMID 22230336].
TNS4 is affected by pentanal [PMID 26079696]; poly(ethylene glycol) [PMID 24888373]; propanal [PMID 26079696]; sodium arsenite [PMID 24570342, 34032870]; tris(2-butoxyethyl) phosphate [PMID 29024780]; urethane [PMID 28818685]; valproic acid [PMID 29154799].
TNS4 is in a complex with G3BP1; RORA.